Abi3bp (MGI:MGI:2444583)
Organism: Mus musculus
Type: Gene Ontology causal activity model

Annotated activities:
- Abi3bp has collagen binding [direct assay: PMID 18757743]
- Abi3bp has glycosaminoglycan binding [direct assay: PMID 18757743]
- Abi3bp has heparin binding [direct assay: PMID 18757743]
- Abi3bp acts causally upstream of or within extracellular matrix organization [direct assay: PMID 18757743]
- Abi3bp acts causally upstream of or within positive regulation of cell-substrate adhesion [direct assay: PMID 18757743]
Other statements:
- Abi3bp (located in extracellular matrix) [direct assay: PMID 18757743]
- Abi3bp (located in interstitial matrix (part of ligament)) [direct assay: PMID 18757743]
- Abi3bp (located in interstitial matrix (part of tendon)) [direct assay: PMID 18757743]